pglyrp2 (ZFIN:ZDB-GENE-071227-1)
GO-CAM causal activity model. Organism: Danio rerio.

Annotated activities:
- pglyrp2 has N-acetylmuramoyl-L-alanine amidase activity [PMID 17892854]
- pglyrp2 acts causally upstream of or within defense response to bacterium [PMID 17892854]